FSHB (follicle stimulating hormone, beta polypeptide)
Signalling relations curated in SPIKE. Organism: Homo sapiens.

Upstream: LHX3 regulates (effect not stated) FSHB by transcription regulation [West 2004, PMID 15271874]
Upstream: LHX4 regulates (effect not stated) FSHB by transcription regulation [West 2004, PMID 15271874]
Upstream: ERK activates (+) FSHB [Bonfil 2004, PMID 14736735]
Upstream: FOXL2 activates (+) FSHB by transcription regulation [Lamba 2009, PMID 19324968]
Interacts with: CGA (Y2H) [PMID 17145710]; FSHR (Y2H) [PMID 17145710]